MNXR116517: heme ligase

Reaction: beta-hematin = 2 Fe(III)-heme b
Mass and charge balanced.
Compounds:
- beta-hematin (MNXM736169; chebi:55377), C68H60Fe2N8O8, charge -2, SMILES C=CC1=C(C)C2=CC3=C(C=C)C(C)=C4C=C5C(C)=C(CCC(=O)[O-])C6=[N+]5[Fe-2]57(OC(=O)CCC8=C(C)C9=CC%10=C(C)C(C=C)=C%11C=C%12C(C)=C(C=C)C%13=[N+]%12[Fe-2]%12(OC(=O)CCC%14=C(C)C(=CC1=[N+]25)N7C%14=C6)(N1C(=C%13)C(C)=C(CCC(=O)[O-])C1=CC8=[N+]9%12)N%10%11)N43
- Fe(III)-heme b (MNXM737848; chebi:55376), C34H30FeN4O4, charge -1, SMILES C=CC1=C(C)C2=CC3=C(C=C)C(C)=C4C=C5C(C)=C(CCC(=O)[O-])C6=[N+]5[Fe-]5(N7C(=CC1=[N+]25)C(C)=C(CCC(=O)[O-])C7=C6)N43
EC numbers: 4.99.1.8 (heme ligase)

The same reaction in each source database:
- MetaCyc RXN-10785: 2 ferriheme b => beta-hematin
- Rhea 53712: 2 Fe(III)-heme b = beta-hematin
